MNXR145293: L-isoleucine:tRNA(Ile) ligase (AMP-forming)

Reaction: diphosphate (MNXM11) + AMP (MNXM728294) + L-Isoleucyl-tRNA(Ile) (MNXM741223) = ATP (MNXM3) + L-isoleucine (MNXM728337) + a tRNAIle (MNXM90879)
Not balanced or not checked.
Compounds:
- diphosphate (MNXM11; chebi:33019), HO7P2, charge -3, SMILES [H]OP(=O)([O-])OP(=O)([O-])[O-]
- AMP (MNXM728294; chebi:456215), C10H12N5O7P, charge -2, SMILES NC1=NC=NC2=C1N=CN2[C@@H]1O[C@H](COP(=O)([O-])[O-])[C@@H](O)[C@H]1O
- L-Isoleucyl-tRNA(Ile) (MNXM741223; keggC:C03127), C26H40N6O17P2*2, charge 0, SMILES [*][C@@H]1O[C@H](CO)[C@@H](OP(=O)(O)OC[C@H]2O[C@@H]([*])[C@H](O)[C@@H]2OP(=O)(O)OC[C@H]2O[C@@H](N3C=NC4=C3N=CN=C4N)[C@H](OC(=O)[C@@H](N)[C@@H](C)CC)[C@@H]2O)[C@H]1O
- ATP (MNXM3; chebi:30616), C10H12N5O13P3, charge -4, SMILES NC1=NC=NC2=C1N=CN2[C@@H]1O[C@H](COP(=O)([O-])OP(=O)([O-])OP(=O)([O-])[O-])[C@@H](O)[C@H]1O
- L-isoleucine (MNXM728337; chebi:58045), C6H13NO2, charge 0, SMILES CC[C@H](C)[C@H]([NH3+])C(=O)[O-]
- a tRNAIle (MNXM90879; metacycM:ILE-tRNAs), C28H34N11O21P3*, charge -3, SMILES [*]OP(=O)([O-])OC[C@H]1O[C@@H](N2C=CC(N)=NC2=O)[C@H](O)[C@@H]1OP(=O)([O-])OC[C@H]1O[C@@H](N2C=CC(N)=NC2=O)[C@H](O)[C@@H]1OP(=O)([O-])OC[C@H]1O[C@@H](N2C=NC3=C(N)N=CN=C32)[C@H](O)[C@@H]1O
EC numbers: 6.1.1.5 (isoleucine--tRNA ligase)

The same reaction in each source database:
- KEGG R03656 (L-isoleucine:tRNA(Ile) ligase (AMP-forming)): ATP + L-Isoleucine + tRNA(Ile) <=> AMP + Diphosphate + L-Isoleucyl-tRNA(Ile)
